Phosphatidylethanolamine biosynthesis in Streptomyces coelicolor (strain ATCC BAA-471 / A3(2) / M145)

Class: Phospholipid metabolism

Sub-pathway: phosphatidylethanolamine from CDP-diacylglycerol
Step 2 of 2: Phosphatidylserine decarboxylase proenzyme, gene psd (SCO6468), UniProt Q9ZBK6, EC 4.1.1.65
  a 1,2-diacyl-sn-glycero-3-phospho-L-serine + H(+) = a 1,2-diacyl-sn-glycero-3-phosphoethanolamine + CO2 [RHEA:20828]
  Cofactors: pyruvate
  Location: Cell membrane; Peripheral membrane protein
  Evidence for the pathway: by sequence model
